Pathway figure: Endothelial versus cancer metabolism
Paper: Endothelial cell metabolism: parallels and divergences with cancer cell metabolism. Dries Verdegem, et al. Cancer Metab. 2014;2:19-19. PMC4171726, F4
Candidate Homo sapiens genes, from OCR of the figure and alias matching: GIP, PFKFB3, TKT, GAPDH, GLS, GLDC

Caption: Endothelial versus cancer metabolism. Highlights of some common and distinct features of key metabolic pathways displayed by endothelial cells (A) and cancer cells (B). 1,3BPG 1,3-bisphosphoglyceric acid, 2PG 2-phosphoglycerate, 3PG 3-phosphoglycerate, Acetyl-CoA acetyl-coenzyme A, eNOS endothelial nitric oxide synthase, F1,6P2 fructose 1,6 bisphosphate, F2,6P2 fructose 2,6 bisphosphate, F6P fructose 6-phosphate, FA fatty acid, FABP fatty acid binding protein, FATP fatty acid transfer protein, G1P glucose 1-phosphate, G3P glyceraldehyde 3-phosphate, G6P glucose 6-phosphate, G6PD glucose-6-phosphate dehydrogenase, GAPDH glyceraldehyde 3-phosphate dehydrogenase, GFAT glutamine-fructose-6-phosphate transaminase, GlcN6P glucosamine-6-phosphate, GLDC glycine decarboxylase, GLS glutaminase, GLUT glucose transporter, Gly glycine, GS glutamine synthetase, NADP+/NADPH nicotinamide adenine dinucleotide phosphate, NO nitric oxide, OXPHOS oxidative phosphorylation, PC pyruvate carboxylase, PEP phosphoenolpyruvate, PFK phosphofructokinase, PFKFB3 6-phosphofructo-2-kinase/fructose-2,6-bisphosphatase-3, PGAM phosphoglycerate mutase, PHGDH phosphoglycerate dehydrogenase, PK pyruvate kinase, PPP pentose phosphate pathway, R5P ribose 5-phosphate, ROS reactive oxygen species, Ru5P ribulose 5-phosphate, SCO cytochrome c oxidase, Ser serine, TCA tricarboxylic acid, TKT transketolase, TKTL transketolase-like protein, UDP-GlcNAc uridine diphosphate N-acetylglucosamine, VEGFR2 vascular endothelial growth factor receptor 2.
